One subsystem of iAPECO1_1312, a genome-scale metabolic model of Escherichia coli APEC O1: 118 reactions and 76 genes.

reaction | equation | compartment | EC | gene rule | PMID
Silver transport out via proton antiport | Silver [cytosol] + H+ [extracellular space] => Silver [extracellular space] + H+ [cytosol] | several | - | APECO1_RS02755 and APECO1_RS02760 and APECO1_RS02765 and APECO1_RS02770 | -
Aerobactin reductase | 2 Aerobactin + Flavin adenine dinucleotide reduced => 2 Aerobactin minus Fe3 + Flavin adenine dinucleotide oxidized + 2 Fe2+ + 2 H+ | cytosol | - | - | -
Aerobactin secretion (to periplasm) | Aerobactin minus Fe3 [cytosol] + H+ [periplasm] => Aerobactin minus Fe3 [periplasm] + H+ [cytosol] | several | - | - | -
Iron (Fe+2) transport out via proton antiport (periplasm) | Fe2+ [cytosol] + H+ [periplasm] => Fe2+ [periplasm] + H+ [cytosol] | several | - | APECO1_RS22335 | -
Iron (+2) transport in via permease (no H+) | Fe2+ [periplasm] => Fe2+ [cytosol] | several | - | APECO1_RS17705 | -
Ferroxidase | 4 Fe2+ + 4 H+ + O2 => 4 Iron (Fe3+) + 2 H2O | periplasm | 1.16.3.1 | APECO1_RS00675 | -
Iron (III) transport via ABC system (periplasm to cytoplasm) | ATP [cytosol] + Iron (Fe3+) [periplasm] + H2O [cytosol] => ADP [cytosol] + Iron (Fe3+) [cytosol] + H+ [cytosol] + Phosphate [cytosol] | several | 3.6.3.30 | - | -
Iron (II) transport via ABC system (periplasm) | ATP [cytosol] + Fe2+ [periplasm] + H2O [cytosol] => ADP [cytosol] + Fe2+ [cytosol] + H+ [cytosol] + Phosphate [cytosol] | several | - | APECO1_RS19505 | -
Iron (II) transport in via proton symport (periplasm) | Fe2+ [periplasm] + H+ [periplasm] => Fe2+ [cytosol] + H+ [cytosol] | several | - | APECO1_RS13480 | -
Aerobactin reductase | 2 Aerobactin + Reduced FMN => 2 Aerobactin minus Fe3 + 2 Fe2+ + FMN + 2 H+ | cytosol | - | - | -
Aerobactin reductase | 2 Aerobactin + Reduced riboflavin => 2 Aerobactin minus Fe3 + 2 Fe2+ + 2 H+ + Riboflavin | cytosol | - | - | -
Aerobactin Fe-loading reaction (spontaneous) | Aerobactin minus Fe3 + Iron (Fe3+) => Aerobactin | extracellular space | - | none (spontaneous) | -
Calcium (Ca+2) transport out via proton antiport (periplasm) | Calcium [cytosol] + H+ [periplasm] => Calcium [periplasm] + H+ [cytosol] | several | - | APECO1_RS06445 | -
Calcium / sodium antiporter (1:1) | Calcium [cytosol] + Sodium [periplasm] <=> Calcium [periplasm] + Sodium [cytosol] | several | - | APECO1_RS18430 | -
Coprogen(Fe(III)) reductase | 2 Coprogen + Flavin adenine dinucleotide reduced => 2 Coprogen unloaded (no Fe(III)) + Flavin adenine dinucleotide oxidized + 2 Fe2+ + 2 H+ | cytosol | - | - | -
Coprogen unloaded secretion | Coprogen unloaded (no Fe(III)) [cytosol] + H+ [periplasm] => Coprogen unloaded (no Fe(III)) [periplasm] + H+ [cytosol] | several | - | - | -
Coprogen unloaded secretion (extracellular) | Coprogen unloaded (no Fe(III)) [periplasm] + H+ [periplasm] => Coprogen unloaded (no Fe(III)) [extracellular space] + H+ [cytosol] | several | - | - | -
Coprogen Fe-loading reaction (spontaneaous) | Coprogen unloaded (no Fe(III)) + Iron (Fe3+) => Coprogen | extracellular space | - | none (spontaneous) | -
Copper (Cu +1) ABC transporter (periplasm) | ATP [cytosol] + Cu+ [cytosol] + H2O [cytosol] => ADP [cytosol] + Cu+ [periplasm] + H+ [cytosol] + Phosphate [cytosol] | several | 3.6.3.54 | copA [APECO1_RS02475] | -
Cuprous Oxidase (Cu+1) | 4 Cu+ + 4 H+ + O2 => 4 Copper + 2 H2O | periplasm | 1.16.3 | APECO1_RS00675 | -
Copper transport in via permease (no H+) | Copper [periplasm] => Copper [cytosol] | several | - | APECO1_RS17705 | -
Copper (Cu+2) ABC transporter (periplasm) | ATP [cytosol] + Copper [cytosol] + H2O [cytosol] => ADP [cytosol] + Copper [periplasm] + H+ [cytosol] + Phosphate [cytosol] | several | 3.6.3.4 | zntA [APECO1_RS19875] | -
Cyanide sulfurtransferase (periplasmic) | Hydrogen cyanide + Thiosulfate => H+ + Sulfite + Thiocyanate | periplasm | 2.8.1.1 | APECO1_RS07245 | -
Coprogen(Fe(III)) reductase | 2 Coprogen + Reduced FMN => 2 Coprogen unloaded (no Fe(III)) + 2 Fe2+ + FMN + 2 H+ | cytosol | - | - | -
Coprogen(Fe(III)) reductase | 2 Coprogen + Reduced riboflavin => 2 Coprogen unloaded (no Fe(III)) + 2 Fe2+ + 2 H+ + Riboflavin | cytosol | - | - | -
Chloride transport out via proton antiport (2:1) (periplasm) | 2 Chloride [periplasm] + H+ [cytosol] => 2 Chloride [cytosol] + H+ [periplasm] | several | - | APECO1_RS00835 or APECO1_RS08550 | -
Ferrichrome transport via ABC system (periplasm) | ATP [cytosol] + Ferrichrome [periplasm] + H2O [cytosol] => ADP [cytosol] + Ferrichrome [cytosol] + H+ [cytosol] + Phosphate [cytosol] | several | 3.6.3.34 | APECO1_RS00825 and APECO1_RS00815 and APECO1_RS00820 | -
Ferrichrome reductase | Flavin adenine dinucleotide reduced + 2 Ferrichrome => Flavin adenine dinucleotide oxidized + 2 Fe2+ + 2 Ferrichrome minus Fe(III) + 2 H+ | cytosol | - | - | -
Ferrichrome (minus Fe) secretion (to periplasm) | Ferrichrome minus Fe(III) [cytosol] + H+ [periplasm] => Ferrichrome minus Fe(III) [periplasm] + H+ [cytosol] | several | - | - | -
Ferrichrome (minus Fe) secretion (to extracellular) | Ferrichrome minus Fe(III) [periplasm] + H+ [periplasm] => Ferrichrome minus Fe(III) [extracellular space] + H+ [cytosol] | several | - | - | -
Ferrichrome Fe(III)-loading reaction (spontaneous) | Iron (Fe3+) + Ferrichrome minus Fe(III) => Ferrichrome | extracellular space | - | none (spontaneous) | -
Ferrichrome reductase | 2 Ferrichrome + Reduced FMN => 2 Fe2+ + 2 Ferrichrome minus Fe(III) + FMN + 2 H+ | cytosol | - | - | -
Ferrichrome reductase | 2 Ferrichrome + Reduced riboflavin => 2 Fe2+ + 2 Ferrichrome minus Fe(III) + 2 H+ + Riboflavin | cytosol | - | - | -
Ferroxamine transport via ABC system (periplasm) | ATP [cytosol] + Generic ferrioxamine-Fe-III [periplasm] + H2O [cytosol] => ADP [cytosol] + Generic ferrioxamine-Fe-III [cytosol] + H+ [cytosol] + Phosphate [cytosol] | several | - | APECO1_RS00825 and APECO1_RS00815 and APECO1_RS00820 | -
Ferroxamine reductase | Flavin adenine dinucleotide reduced + 2 Generic ferrioxamine-Fe-III => Flavin adenine dinucleotide oxidized + 2 Fe2+ + 2 Ferroxamine minus Fe(3) + 2 H+ | cytosol | - | APECO1_RS25170 | -
Ferroxamine (minus Fe3) secretion (to periplasm) | Ferroxamine minus Fe(3) [cytosol] + H+ [periplasm] => Ferroxamine minus Fe(3) [periplasm] + H+ [cytosol] | several | - | - | -
Ferroxamine (minus Fe3) secretion (to extracellular) | Ferroxamine minus Fe(3) [periplasm] + H+ [periplasm] => Ferroxamine minus Fe(3) [extracellular space] + H+ [cytosol] | several | - | - | -
Ferroxamine Fe3-loading reaction (spontaneous) | Iron (Fe3+) + Ferroxamine minus Fe(3) => Generic ferrioxamine-Fe-III | extracellular space | - | none (spontaneous) | -
Ferroxamine reductase | 2 Generic ferrioxamine-Fe-III + Reduced FMN => 2 Fe2+ + 2 Ferroxamine minus Fe(3) + FMN + 2 H+ | cytosol | - | APECO1_RS25170 | -
Ferroxamine reductase | 2 Generic ferrioxamine-Fe-III + Reduced riboflavin => 2 Fe2+ + 2 Ferroxamine minus Fe(3) + 2 H+ + Riboflavin | cytosol | - | APECO1_RS25170 | -
Ferric-dicitrate transport via ABC system (periplasm) | ATP [cytosol] + Fe(III)hydroxamate [periplasm] + H2O [cytosol] => ADP [cytosol] + Fe(III)hydroxamate [cytosol] + H+ [cytosol] + Phosphate [cytosol] | several | - | APECO1_RS00825 and APECO1_RS00815 and APECO1_RS00820 | -
Fe(III)hydroxamate reductase | Flavin adenine dinucleotide reduced + 2 Fe(III)hydroxamate => Flavin adenine dinucleotide oxidized + 2 Fe2+ + 2 Fe(III)hydoxamate, unloaded + 2 H+ | cytosol | - | - | -
Fe(III)hydroxamate unloaded secretion | Fe(III)hydoxamate, unloaded [cytosol] + H+ [periplasm] => Fe(III)hydoxamate, unloaded [periplasm] + H+ [cytosol] | several | - | - | -
Fe(III)hydroxamate unloaded secretion (extracellular) | Fe(III)hydoxamate, unloaded [periplasm] + H+ [periplasm] => Fe(III)hydoxamate, unloaded [extracellular space] + H+ [cytosol] | several | - | - | -
Fe(III) hydroxamate Fe-loading reaction (spontaneaous) | Iron (Fe3+) + Fe(III)hydoxamate, unloaded => Fe(III)hydroxamate | extracellular space | - | none (spontaneous) | -
Fe(III)hydroxamate reductase | 2 Fe(III)hydroxamate + Reduced FMN => 2 Fe2+ + 2 Fe(III)hydoxamate, unloaded + FMN + 2 H+ | cytosol | - | - | -
Fe(III)hydroxamate reductase | 2 Fe(III)hydroxamate + Reduced riboflavin => 2 Fe2+ + 2 Fe(III)hydoxamate, unloaded + 2 H+ + Riboflavin | cytosol | - | - | -
Enterochelin transport (secretion periplasm) | Enterochelin [periplasm] + H+ [periplasm] => Enterochelin [extracellular space] + H+ [cytosol] | several | - | APECO1_RS17665 | -
Enterobactin Fe(III) binding (spontaneous) | Enterochelin + Iron (Fe3+) => Fe-enterobactin | extracellular space | - | none (spontaneous) | -
FMNH2-dependent monooxygenase | Reduced FMN + Isethionic acid + O2 => FMN + Glycolaldehyde + H2O + H+ + Sulfite | cytosol | 1.14.14.5 | APECO1_RS04790 | -
FMNH2-dependent monooxygenase (methanesulfonate) | Reduced FMN + Methanesulfonate + O2 => Formaldehyde + FMN + H2O + H+ + Sulfite | cytosol | 1.14.14.34, 1.14.14.5 | APECO1_RS04790 | -
FMNH2-dependent monooxygenase (ethanesulfonate) | Ethanesulfonate + Reduced FMN + O2 => Acetaldehyde + FMN + H2O + H+ + Sulfite | cytosol | - | APECO1_RS04790 | -
FMNH2-dependent monooxygenase (butanesulfonate) | Butanesulfonate + Reduced FMN + O2 => Butanal + FMN + H2O + H+ + Sulfite | cytosol | 1.14.14.5 | APECO1_RS04790 | -
FMNH2-dependent monooxygenase (sulfoacetate) | Reduced FMN + O2 + Sulfoacetate => FMN + Glyoxylate + H2O + H+ + Sulfite | cytosol | - | APECO1_RS04790 | -
Fe-enterobactin transport via ABC system (periplasm) | ATP [cytosol] + Fe-enterobactin [periplasm] + H2O [cytosol] => ADP [cytosol] + Fe-enterobactin [cytosol] + H+ [cytosol] + Phosphate [cytosol] | several | 3.6.3.34 | APECO1_RS02880 and APECO1_1461 and APECO1_RS02870 and APECO1_RS02865 | -
Enterochelin Esterase (Fe containing) | Fe-enterobactin + 3 H2O => 3 2,3-dihydroxybenzoylserine + Iron (Fe3+) + 3 H+ | cytosol | - | APECO1_RS02840 | -
Fe-enterobactin reduction (Fe(III)-unloading) | Flavin adenine dinucleotide reduced + 2 Fe-enterobactin => 2 Enterochelin + Flavin adenine dinucleotide oxidized + 2 Fe2+ + 2 H+ | cytosol | - | - | -
Enterochelin Esterase | Enterochelin + 3 H2O => 3 2,3-dihydroxybenzoylserine + 3 H+ | cytosol | 3.1.1 | APECO1_RS02840 | -
Glycosyl transferase | Enterochelin + UDPglucose => Enterobactin monoglycosylated + H+ + UDP | cytosol | - | iroB | -
Glycosyl transferase | Enterobactin monoglycosylated + UDPglucose => H+ + Salmochelin-S4 + UDP | cytosol | - | iroB | -
Enterobactin hydrolase | Enterochelin + H2O => 2-3-dihydroxybenzoylserine trimer | cytosol | - | APECO1_RS02840 | -
Fe-enterobactin reduction (Fe(III)-unloading) | 2 Fe-enterobactin + Reduced FMN => 2 Enterochelin + 2 Fe2+ + FMN + 2 H+ | cytosol | - | - | -
Fe-enterobactin reduction (Fe(III)-unloading) | 2 Fe-enterobactin + Reduced riboflavin => 2 Enterochelin + 2 Fe2+ + 2 H+ + Riboflavin | cytosol | - | - | -
Ferric 2,3-dihydroxybenzoylserine transport via ABC system (periplasm) | ATP [cytosol] + Ferric 2,3-dihydroxybenzoylserine [periplasm] + H2O [cytosol] => ADP [cytosol] + Ferric 2,3-dihydroxybenzoylserine [cytosol] + H+ [cytosol] + Phosphate [cytosol] | several | - | APECO1_RS02880 and APECO1_1461 and APECO1_RS02870 and APECO1_RS02865 | -
Release of Fe(III) from ferric 2,3-dihydroxybenzoylserine | Ferric 2,3-dihydroxybenzoylserine => 2,3-dihydroxybenzoylserine + Iron (Fe3+) | cytosol | - | - | -
Hydrogen sulfide oxidation | Hydrogen sulfide + 2 O2 => 2 H+ + Sulfate | cytosol | - | - | -
Mercury (Hg+2) ABC transporter (periplasm) | ATP [cytosol] + H2O [cytosol] + Mercury charged 2 [cytosol] => ADP [cytosol] + H+ [cytosol] + Mercury charged 2 [periplasm] + Phosphate [cytosol] | several | - | zntA [APECO1_RS19875] | -
Mercury (Hg+2) transport out via proton antiport (periplasm) | H+ [periplasm] + Mercury charged 2 [cytosol] => H+ [cytosol] + Mercury charged 2 [periplasm] | several | - | APECO1_RS22335 | -
Magnesium (Mg+2) transport in/out via proton antiport (periplasm) | 2 H+ [cytosol] + Magnesium [periplasm] <=> 2 H+ [periplasm] + Magnesium [cytosol] | several | - | - | -
Magnesium (+2) transport in via diffusion | Magnesium [periplasm] => Magnesium [cytosol] | several | - | APECO1_RS21725 | -
Magnesium (Mg+2) ABC transporter (ubtake, periplasm) | ATP [cytosol] + H2O [cytosol] + Magnesium [periplasm] => ADP [cytosol] + H+ [cytosol] + Magnesium [cytosol] + Phosphate [cytosol] | several | 3.6.3.2 | APECO1_RS24640 | -
Nitrious oxide transport (diffusion) | Nitrous oxide [periplasm] <=> Nitrous oxide [cytosol] | several | - | none (spontaneous) | -
Molybdate transport via ABC system (periplasm) | ATP [cytosol] + H2O [cytosol] + Molybdate [periplasm] => ADP [cytosol] + H+ [cytosol] + Molybdate [cytosol] + Phosphate [cytosol] | several | 3.6.3.29 | (APECO1_RS03690 and modB [APECO1_RS03695] and APECO1_RS03700) or (APECO1_RS13630 and APECO1_RS13640 and APECO1_RS13635 and APECO1_RS22350) or (APECO1_RS13630 and APECO1_RS13645 and APECO1_RS13640 and APECO1_RS13635) | -
Ammonia reversible transport (periplasm) | Ammonium [periplasm] <=> Ammonium [cytosol] | several | - | APECO1_RS02295 (can also be spontaneous) | -
Sodium transport out via proton antiport (cytoplasm to periplasm) | H+ [periplasm] + Sodium [cytosol] => H+ [cytosol] + Sodium [periplasm] | several | - | APECO1_RS04090 or APECO1_RS06445 | -
Sodium proton antiporter (H:NA is 2) (periplasm) | 2 H+ [periplasm] + Sodium [cytosol] => 2 H+ [cytosol] + Sodium [periplasm] | several | - | nhaA [APECO1_RS00105] | -
NO transport (diffusion) | Nitric oxide [periplasm] <=> Nitric oxide [cytosol] | several | - | none (spontaneous) | -
Sodium proton antiporter (H:NA is 1.5) (periplasm) | 3 H+ [periplasm] + 2 Sodium [cytosol] => 3 H+ [cytosol] + 2 Sodium [periplasm] | several | - | APECO1_RS06265 | -
O2 transport via diffusion (periplasm) | O2 [periplasm] <=> O2 [cytosol] | several | - | none (spontaneous) | -
Phosphate reversible transport via symport (periplasm) | H+ [periplasm] + Phosphate [periplasm] <=> H+ [cytosol] + Phosphate [cytosol] | several | - | APECO1_RS17365 | -
Phosphate transport via ABC system (uptake, periplasm) | ATP [cytosol] + H2O [cytosol] + Phosphate [periplasm] => ADP [cytosol] + H+ [cytosol] + 2 Phosphate [cytosol] | several | 3.6.3.27 | APECO1_RS21270 and APECO1_RS21265 and APECO1_RS21275 and APECO1_RS21280 | -
SO2 transport via diffusion (periplasm) | Sulfur dioxide [periplasm] <=> Sulfur dioxide [cytosol] | several | - | none (spontaneous) | -
Sulfate transport in via proton symport (periplasm to cytoplasm) | H+ [periplasm] + Sulfate [periplasm] => H+ [cytosol] + Sulfate [cytosol] | several | - | APECO1_RS06390 | -
Selenate transport via proton symport (periplasm) | 2 H+ [periplasm] + Selenate [periplasm] => 2 H+ [cytosol] + Selenate [cytosol] | several | - | APECO1_RS13630 and APECO1_RS13645 and APECO1_RS13640 and APECO1_RS13635 | -
Selenate reductase | Menaquinol 8 + Selenate => H2O + Menaquinone 8 + Selenite | cytosol | - | APECO1_RS08525 and APECO1_RS08530 and APECO1_RS08535 and APECO1_673 | -
Selenate glutathione reductase | 4 Reduced glutathione + 2 H+ + Selenite => Selenodiglutathione + Oxidized glutathione + 3 H2O | cytosol | - | - | -
Selenate glutathione reductase II | Selenodiglutathione + H+ + Nicotinamide adenine dinucleotide phosphate - reduced => Glutathiolselenolate + Reduced glutathione + Nicotinamide adenine dinucleotide phosphate | cytosol | - | - | -
Selenate glutathione reductase III | Glutathiolselenolate + Nicotinamide adenine dinucleotide phosphate - reduced => Reduced glutathione + Nicotinamide adenine dinucleotide phosphate + Selenide | cytosol | - | - | -
Arsenate reductase | Arsenate + 2 Reduced glutathione => Arsenite + Oxidized glutathione + H2O | cytosol | 1.20.4.1 | APECO1_RS20050 and APECO1_RS05370 | -
Selenite transport via proton symport (periplasm) | H+ [periplasm] + Selenite [periplasm] => H+ [cytosol] + Selenite [cytosol] | several | - | APECO1_RS13630 and APECO1_RS13645 and APECO1_RS13640 and APECO1_RS13635 | -
Sulfate transport via ABC system (periplasm) | ATP [cytosol] + H2O [cytosol] + Sulfate [periplasm] => ADP [cytosol] + H+ [cytosol] + Phosphate [cytosol] + Sulfate [cytosol] | several | 3.6.3.25 | (APECO1_RS13630 and APECO1_RS13645 and APECO1_RS13640 and APECO1_RS13635) or (APECO1_RS03690 and modB [APECO1_RS03695] and APECO1_RS03700) or (APECO1_RS13630 and APECO1_RS13640 and APECO1_RS13635 and APECO1_RS22350) | -
Tungstate transport via ABC system (periplasm) | ATP [cytosol] + H2O [cytosol] + Tungstate [periplasm] => ADP [cytosol] + H+ [cytosol] + Phosphate [cytosol] + Tungstate [cytosol] | several | 3.6.3.55 | APECO1_RS03690 and modB [APECO1_RS03695] and APECO1_RS03700 | -
Thiosulfate transport via ABC system (periplasm) | ATP [cytosol] + H2O [cytosol] + Thiosulfate [periplasm] => ADP [cytosol] + H+ [cytosol] + Phosphate [cytosol] + Thiosulfate [cytosol] | several | 3.6.3.25 | (APECO1_RS13630 and APECO1_RS13645 and APECO1_RS13640 and APECO1_RS13635) or (APECO1_RS13630 and APECO1_RS13640 and APECO1_RS13635 and APECO1_RS22350) | -
Salmochelin S4 Fe III binding spontaneous | Iron (Fe3+) + Salmochelin-S4 => Salmochelin-S4-Fe-III | extracellular space | - | none (spontaneous) | -
Salmochelin s2 Fe III sequestration | Iron (Fe3+) + Salmochelin-S2 => Salmochelin-S2-Fe-III | extracellular space | - | none (spontaneous) | -
Salmochelin S4 Fe III transport via ABC system periplasm | ATP [cytosol] + H2O [cytosol] + Salmochelin-S4-Fe-III [periplasm] => ADP [cytosol] + H+ [cytosol] + Phosphate [cytosol] + Salmochelin-S4-Fe-III [cytosol] | several | - | APECO1_RS02880 and APECO1_1461 and APECO1_RS02870 and APECO1_RS02865 | -
Salmochelin s2 Fe III transport via ABC system periplasm | ATP [cytosol] + H2O [cytosol] + Salmochelin-S2-Fe-III [periplasm] => ADP [cytosol] + H+ [cytosol] + Phosphate [cytosol] + Salmochelin-S2-Fe-III [cytosol] | several | - | APECO1_RS02880 and APECO1_1461 and APECO1_RS02870 and APECO1_RS02865 | -
Cadmium (Cd+2) ABC transporter (periplasm) | ATP [cytosol] + Cadmium [cytosol] + H2O [cytosol] => ADP [cytosol] + Cadmium [periplasm] + H+ [cytosol] + Phosphate [cytosol] | several | 3.6.3.46, 3.6.3.3 | zntA [APECO1_RS19875] | -
Cadmium (+2) transport in via permease (no H+) | Cadmium [periplasm] => Cadmium [cytosol] | several | - | APECO1_RS17705 | -
Cadmium (Cd+2) transport out via proton antiport (periplasm) | Cadmium [cytosol] + H+ [periplasm] => Cadmium [periplasm] + H+ [cytosol] | several | - | APECO1_RS22335 or APECO1_RS03625 | -
Cobalt (Co+2) ABC transporter (periplasm) | ATP [cytosol] + Co2+ [cytosol] + H2O [cytosol] => ADP [cytosol] + Co2+ [periplasm] + H+ [cytosol] + Phosphate [cytosol] | several | - | zntA [APECO1_RS19875] | -
Cobalt transport in via permease (no H+) | Co2+ [periplasm] => Co2+ [cytosol] | several | - | APECO1_RS17705 or APECO1_RS21725 | -
Cobalt (Co+2) transport out via proton antiport (periplasm) | Co2+ [cytosol] + H+ [periplasm] => Co2+ [periplasm] + H+ [cytosol] | several | - | APECO1_RS03625 or APECO1_RS22335 | -
Potassium ABC transporter (periplasm) | ATP [cytosol] + H2O [cytosol] + Potassium [periplasm] => ADP [cytosol] + H+ [cytosol] + Potassium [cytosol] + Phosphate [cytosol] | several | 3.6.3.10, 3.6.3.12 | APECO1_RS03395 and APECO1_RS03390 and APECO1_RS03385 | -
Potassium transport out via proton antiport (periplasm) | H+ [periplasm] + Potassium [cytosol] => H+ [cytosol] + Potassium [periplasm] | several | - | APECO1_RS06445 or APECO1_RS04090 or APECO1_RS19230 or APECO1_RS00265 | -
Potassium transport in via proton symport (periplasm) | H+ [periplasm] + Potassium [periplasm] => H+ [cytosol] + Potassium [cytosol] | several | - | (APECO1_RS07185 and APECO1_RS18915 and APECO1_RS22000) or APECO1_RS06620 or (APECO1_RS07185 and APECO1_RS18915 and APECO1_RS07595) or trkD [APECO1_RS21375] | -
Manganese (Mn+2) transport out via proton antiport (periplasm) | H+ [periplasm] + Manganese [cytosol] => H+ [cytosol] + Manganese [periplasm] | several | - | APECO1_RS22335 or APECO1_RS03625 | -
Manganese transport in via permease (no H+) | Manganese [periplasm] => Manganese [cytosol] | several | - | APECO1_RS17705 | -
Nickel transport via ABC system (uptake, periplasm) | ATP [cytosol] + H2O [cytosol] + Nickel [periplasm] => ADP [cytosol] + H+ [cytosol] + Nickel [cytosol] + Phosphate [cytosol] | several | 3.6.3.24 | (APECO1_RS19910 and APECO1_RS19915 and APECO1_RS19920 and APECO1_RS19925 and APECO1_RS19930) or APECO1_RS24640 | -
Nickle (Ni+2) ABC transporter (periplasm) | ATP [cytosol] + H2O [cytosol] + Nickel [cytosol] => ADP [cytosol] + H+ [cytosol] + Nickel [periplasm] + Phosphate [cytosol] | several | 3.6.3.24 | zntA [APECO1_RS19875] | -
Nickel (+2) transport in via permease (no H+) | Nickel [periplasm] => Nickel [cytosol] | several | - | APECO1_RS21725 | -
Nickle (Ni+2) transport out via proton antiport (periplasm) | H+ [periplasm] + Nickel [cytosol] => H+ [cytosol] + Nickel [periplasm] | several | - | APECO1_RS22335 or APECO1_RS03625 | -
Nitrate transport in via nitrite antiport (periplasm) | Nitrite [cytosol] + Nitrate [periplasm] => Nitrite [periplasm] + Nitrate [cytosol] | several | - | APECO1_RS06485 | -
Nitrite transport in via proton symport, reversible (periplasm) | H+ [periplasm] + Nitrite [periplasm] <=> H+ [cytosol] + Nitrite [cytosol] | several | - | APECO1_RS19320 or APECO1_RS06485 | -
Zinc (Zn+2) ABC transporter, efflux (periplasm) | ATP [cytosol] + H2O [cytosol] + Zinc [cytosol] => ADP [cytosol] + H+ [cytosol] + Phosphate [cytosol] + Zinc [periplasm] | several | 3.6.3.5 | zntA [APECO1_RS19875] | -
Zinc transport in via permease (no H+) | Zinc [periplasm] => Zinc [cytosol] | several | - | APECO1_RS17705 | -
Zinc (Zn+2) transport out via proton antiport (periplasm) | H+ [periplasm] + Zinc [cytosol] => H+ [cytosol] + Zinc [periplasm] | several | - | APECO1_RS22335 or APECO1_RS03625 | -
Zinc (Zn+2) transport via ABC system (periplasm) | ATP [cytosol] + H2O [cytosol] + Zinc [periplasm] => ADP [cytosol] + H+ [cytosol] + Phosphate [cytosol] + Zinc [cytosol] | several | 3.6.3.5 | APECO1_RS09950 and APECO1_RS09960 and APECO1_RS09955 | -

Subsystem: Inorganic Ion Transport and Metabolism